EC 1.2.1.13: glyceraldehyde-3-phosphate dehydrogenase (NADP+) (phosphorylating) (BRENDA) (part 4 of 5)

Expression:
- ATP, ADP, AMP, D-glucose 6-phosphate and galactose 1-phosphate exhibit no effect on enzyme activity; Sulfurisphaera tokodaii [Ito 2012]
- expression of isoforms GapA-1, GapB and phosphoribulokinase and peptide Cp12-2 is co-ordinately regulated with the same organ specificity, all four genes being mostly expressed in leaf and flower stalk, less expressed in flower, and little or not expressed in roots and siliques. Expression in leaf is terminated during prolonged darkness or following sucrose treatment, and their transcripts decay with similar kinetics; Arabidopsis thaliana [Marri 2005]
- down-regulated (downregulation of GAPDH in the dark); Asterionella formosa [Mekhalfi 2014]
- up-regulated (a slight increase in enzyme activity is observed in the presence of D-fructose 6-phosphate and coenzyme A (1.1fold)); Sulfurisphaera tokodaii [Ito 2012]

Localisation:
- cell surface; Bacillus anthracis [Matta 2010]
- chloroplast; Spinacia oleracea, Zea mays, Pisum sativum, Phaseolus vulgaris, Hordeum vulgare, Chlamydomonas reinhardtii, Arabidopsis thaliana, Galdieria sulphuraria [Wolosiuk 1990, Ferri 1990, Levy 1989, Gowri 1989, Ferri 1987, Iadarola 1986, Wolosiuk 1986, Ripamonti 2001, Maciozek 1987, Iadarola 1983, Zapponi 1983, Mve Akamba 1981, Wara-Aswapati 1980, Huber 1978, Wolosiuk 1978, Ferri 1978, Ziegler 1976, Buchanan 1978, Trost 1993, Baalmann 1995, Wolosiuk 1976, Graciet 2004, Sparla 2002, Marri 2005, Camara-Artigas 2006]
- chloroplast; further papers [Lebreton 2006, Sparla 2005, Oesterhelt 2007, Fermani 2007, Corpas 2021]
- chloroplast (GAPD is colocalized with ferredoxin-NAPD reductase in chloroplasts); Pisum sativum [Negi 2008]
- chloroplast (ferredoxin-NADP-reductase EC 1.18.1.2 and GAPD are co-localized, suggesting that ferredoxin-NADP-reductase might carry FADH2 or NADPH from the thylakoid membrane to GAPD, or that ferredoxin might carry electrons to ferredoxin-NADP-reductase); Pisum sativum [Negi 2008]
- chloroplast (isoform GapB); Arabidopsis thaliana [Marri 2005]
- chloroplast stroma; Pisum sativum [Anderson 2005]
- cytosol; Mus musculus, Homo sapiens [Bae 2006]
- extracellular; Mus musculus, Homo sapiens, Rattus norvegicus, Chlorocebus aethiops [Yamaji 2005]
- nucleus; Mus musculus, Homo sapiens [Bae 2006]
- nucleus (nucleus of hypodermis); Onchocerca volvulus [Erttmann 2005]

Source tissue:
- expression of isoforms GapA-1, GapB and phosphoribulokinase and peptide Cp12-2 is co-ordinately regulated with the same organ specificity, all four genes being mostly expressed in leaf and flower stalk, less expressed in flower, and little or not expressed in roots and siliques. Expression in leaf is terminated during prolonged darkness or following sucrose treatment, and their transcripts decay with similar kinetics; Arabidopsis thaliana [Marri 2005]
- COS-7 cell; Chlorocebus aethiops [Yamaji 2005]
- flower (very low activity); Arabidopsis thaliana [Marri 2005]
- flower stalk (expression of isoforms GapA-1, GapB and phosphoribulokinase and peptide Cp12-2 is co-ordinately regulated with the same organ specificity, all four genes being mostly expressed in leaf and flower stalk, less expressed in flower, and little or not expressed in roots and siliques. Expression in leaf is terminated during prolonged darkness or following sucrose treatment, and their transcripts decay with similar kinetics); Arabidopsis thaliana [Marri 2005]
- flower stalk (tissue with highest activity); Arabidopsis thaliana [Marri 2005]
- HEK-293 cell; Homo sapiens [Yamaji 2005]
- HEK-293T cell; Homo sapiens [Bae 2006]
- Hep-G2 cell; Homo sapiens [Yamaji 2005]
- hypodermis; Onchocerca volvulus [Erttmann 2005]
- leaf; Spinacia oleracea, Zea mays, Pisum sativum, Phaseolus vulgaris, Triticum aestivum, Nicotiana tabacum, Arabidopsis thaliana, Oryza sativa [Wolosiuk 1990, Gowri 1989, Iadarola 1986, Wolosiuk 1985, Iadarola 1983, Mve Akamba 1981, Wara-Aswapati 1980, Wolosiuk 1978, Yonuschot 1970, Trost 1993, Scagliarini 1993, Wolosiuk 1976, Gibbs 1955, Anderson 2005, Camara-Artigas 2006, Chernyadev 2006, Sparla 2005, Hald 2008, Negi 2008, Corpas 2021, Khan 2020]
- leaf (expression of isoforms GapA-1, GapB and phosphoribulokinase and peptide Cp12-2 is co-ordinately regulated with the same organ specificity, all four genes being mostly expressed in leaf and flower stalk, less expressed in flower, and little or not expressed in roots and siliques. Expression in leaf is terminated during prolonged darkness or following sucrose treatment, and their transcripts decay with similar kinetics); Arabidopsis thaliana [Marri 2005]
- leaf (minimal activity in leaf primordia, which are enclosed in the bud, a gradient of increasing activity along the leaf blade as leaves expand out of the bud and are exposed to light, further modest increase to a maximum level of activity as leaves attain full expansion, decrease in activity as mature, fully expanded leaves become senescent); Dianthus chinensis [Croxdale 1987]
- leaf (tissue with highest activity. Expression is terminated during prolonged darkness or following sucrose treatments); Arabidopsis thaliana [Marri 2005]
- macrophage (peritoneal); Mus musculus [Ravid 1983]
- MCF-7 cell; Homo sapiens [Yamaji 2005]
- muscle; Oryctolagus cuniculus [Arutyunov 2003, Min 2007]
- Neuro-2a cell; Mus musculus [Yamaji 2005]
- Neuro-2a cell (mouse neuroblastoma cell line); Mus musculus [Bae 2006]
- PC-12 cell; Rattus norvegicus [Yamaji 2005]
- seedling; Hordeum vulgare, Spinacia oleracea, Pisum sativum, Sinapis alba, Triticum aestivum, Arabidopsis thaliana [Cerff 1979a, Cerff 1978a, Cerff 1978c, Buchanan 1978, Chernyadev 2006, Corpas 2021]
- uterine epithelium; Onchocerca volvulus [Erttmann 2005]

Variants:
- construction of hybrid enzymes between the glyceraldehyde-3-phosphate dehydrogenases from the mesophilic Methanobacterium bryantii and the thermophilic Methanothermus fervidus; Methanobacterium bryantii, Methanothermus fervidus [Biro 1990]
- to increase NADPH bioavailability, the native NAD+-dependent glyceraldehyde-3-phosphate dehydrogenase (GAPDH) gapA gene, EC 1.2.1.12, in Escherichia coli is replaced with the NADP+-dependent gapB gene, EC 1.2.1.13, from Bacillus subtilis. To overcome the limitation of NADP+ availability, Escherichia coli NAD kinase, gene nadK is also coexpressed with gapB in Escherichia coli. replacing NAD+-dependent GapA activity with NADP+-dependent GapB activity increases the synthesis of NADPH-dependent compounds; Bacillus subtilis [Wang 2013]
- A(plusCTE) (chimeric mutant for testing the regulatory function of CTE); Spinacia oleracea [Sparla 2005]
- B(E326Q) (site specific mutant of the GAPDH B-subunit); Spinacia oleracea [Sparla 2005]
- B(minCTE) (deletion mutant for testing the regulatory function of CTE); Spinacia oleracea [Sparla 2005]
- B(R77A) (site specific mutant of the GAPDH B-subunit); Spinacia oleracea [Sparla 2005]
- B(S188A) (site specific mutant of the GAPDH B-subunit); Spinacia oleracea [Sparla 2005]
- C151S (mutant, substituting Ser for Cys at position 151 of GAPDH results in no binding to the cells, no decreased cell-spreading efficiency and no cell morphological changes); Mus musculus, Homo sapiens, Rattus norvegicus, Chlorocebus aethiops [Yamaji 2005]
- C18S (mutant of GapB subunit still shows stron redox regulation); Spinacia oleracea [Sparla 2002]
- C274S (mutant of GapB subunit still shows stron redox regulation); Spinacia oleracea [Sparla 2002]
- C285S (mutant of GapB subunit still shows stron redox regulation); Spinacia oleracea [Sparla 2002]
- C349S (mutant of GapB subunit is less redox-sensitive than GapB. Active tetramer, unable to aggregate to higher oligomers in presence of NAD+); Spinacia oleracea [Sparla 2002]
- C349S/C358S (mutant of GapB subunit is less redox-sensitive than GapB. Active tetramer, unable to aggregate to higher oligomers in presence of NAD+); Spinacia oleracea [Sparla 2002]
- c358S (mutant of GapB subunit is less redox-sensitive than GapB. Active tetramer, unable to aggregate to higher oligomers in presence of NAD+); Spinacia oleracea [Sparla 2002]
- D351N (the mutation only marginally affects the redox sensitivity); Spinacia oleracea [Fermani 2007]
- E356Q (the mutation only marginally affects the redox sensitivity); Spinacia oleracea [Fermani 2007]
- E356Q/E357Q (complete redox insensitivity is achieved in the double mutant); Spinacia oleracea [Fermani 2007]
- E357Q (the mutation only marginally affects the redox sensitivity); Spinacia oleracea [Fermani 2007]
- K128A (Km-value for NADPH is nearly identical to wild-type value, turnover-number for NADPH is decreased about 2fold. Km-value for NADH is increased 2.1fold compared to wild-type enzyme, turnover-number for NADH is decreased 2.6fold); Chlamydomonas reinhardtii [Graciet 2004]
- K128E (Km-value for NADPH is about 80% of the wild-type value, turnover-number for NADPH is decreased 2.7fold. Km-value for NADH is increased 2.3fold compared to wild-type enzyme, turnover-number for NADH is decreased 1.9fold); Chlamydomonas reinhardtii [Graciet 2004]
- K225A (K225 is critical for binding of GAPDH to Siah1, an ubiquitin-E3-ligase, eliciting the translocation of GAPDH to the nucleus); Homo sapiens [Bae 2006]
- R190A (the catalytic constant, kcat, of the mutant in the presence of NADH decreases 10fold while the Km for NADH decreases 12fold. The mutant shows no activity with NADPH); Chlamydomonas reinhardtii [Erales 2011]
- R197A (Km-value for NADPH is identical to wild-type value, turnover-number for NADPH is about 90% of the wild-type value. Km-value for NADH is about 80% of the wild-type value, turnover-number for NADH is nearly identical to wild-type value); Chlamydomonas reinhardtii [Graciet 2004]
- R197E (Km-value for NADPH is increased 1.3fold compared to wild-type enzyme, turnover-number for NADPH is decreased 2fold. Km-value for NADH is about 90% of the wild-type value, turnover-number for NADH is increased 1.3fold); Chlamydomonas reinhardtii [Graciet 2004]
- R82A (the mutation leads to a 10fold increase in the Km for NADPH but does not affect the kinetics of NADH); Chlamydomonas reinhardtii [Erales 2011]
- R82D (the mutation leads to a 10fold increase in the Km for NADPH but does not affect the kinetics of NADH); Chlamydomonas reinhardtii [Erales 2011]
- S188A (affinity for NADPH is significantly decreased, decrease in the ratio of turnover number to Km-value in the NADPH-dependent reaction, significant expansion of the A4-tetramer); Spinacia oleracea [Sparla 2004]
- S195A (the mutation has no effect on the affinity of the enzyme for NADPH and its affinity for NADH and for BPGA in the presence of NADH is reduced); Chlamydomonas reinhardtii [Erales 2011]
- T33A (affinity for NADPH is significantly decreased, turnover-number for NADPH is lowered); Spinacia oleracea [Sparla 2004]
- T33A/S188A (affinity for NADPH is significantly decreased, turnover-number for NADPH is lowered); Spinacia oleracea [Sparla 2004]
- Y123W (increase of temperature of irreversible inactivation by 1.3°C); Methanothermus fervidus [Biro 1990]
- Y323S (decrease of temperature of irreversible inactivation by 4.5°C); Methanothermus fervidus [Biro 1990]

Subunits:
- NAD(P)-controlled aggregation of glyceraldehyde-3-phosphate dehydrogenase (NADP) is due primarily to enzyme association with a separate binding fraction rather than to enzyme polymerization; Sinapis alba [Cerff 1978c]
- enzyme is freely interconvertible between protomers of the 160000 Da form or the 300000 Da intermediate form with high NADPH-activity, produced in the light by the action of thioredoxin and activating metabolites, and a regulatory 600000 Da conformer with lower NADPH-activity produced in darkness or when photosynthesis is inhibited; Spinacia oleracea [Scagliarini 1993]
- structural characterization of the subunits, the subunits have a very similar amino acid composition; Spinacia oleracea [Iadarola 1986]
- subunit A and B are very similar in primary sequence; Hordeum vulgare, Sinapis alba [Cerff 1979b]
- x * 36300, about, isozyme GAPA1, sequence calculation; Arabidopsis thaliana [Corpas 2021]
- x * 37596, calculated from sequence; Saccharolobus solfataricus [Arcari 1993]
- x * 37700, about, isozyme GAPA2, sequence calculation; Arabidopsis thaliana [Corpas 2021]
- x * 38000, SDS-PAGE; Saccharolobus solfataricus [Kouril 2013]
- x * 39000, SDS-PAGE; Thermoproteus tenax [Hensel 1987]
- x * 39355, subunit A, + x * 36225, subunit B, calculation from amino acid sequence; Spinacia oleracea [Ferri 1990]
- x * 39500, SDS-PAGE; Saccharolobus solfataricus [Jones 1995]
- x * 40000, SDS-PAGE; Kluyveromyces lactis [Verho 2002]
- x * 43000 + x * 37000, SDS-PAGE; Spinacia oleracea [Ferri 1987, Iadarola 1986, Ferri 1978]
- x * 43000 + x * 37000, excess of the lighter subunit, GAPDH II, SDS-PAGE; Spinacia oleracea [Iadarola 1983]
- x * 43000 + x * 37000, molar ratio of the subunits is 1:1, GAPDH I, SDS-PAGE; Spinacia oleracea [Iadarola 1983]
- heteromer (AB isoform); Spinacia oleracea [Camara-Artigas 2006]
- heterotetramer (fully active enzyme); Spinacia oleracea [Fermani 2007]
- homotetramer; Synechococcus elongatus PCC 7942 = FACHB-805, Oryctolagus cuniculus [Kitatani 2006a, Min 2007]
- homotetramer (4 * 36700, about, mass spectrometry, 4 * 47000, SDS-PAGE); Asterionella formosa [Mekhalfi 2014]
- homotetramer (4 * 37500, calculated from amino acid sequence); Sulfurisphaera tokodaii [Ito 2012]
- homotetramer (4 * 38000, SDS-PAGE); Sulfurisphaera tokodaii [Ito 2012]
- homotetramer (A4 isoform); Spinacia oleracea [Camara-Artigas 2006]
- monomer (1 * 42000, SDS-PAGE); Sinapis alba [Cerff 1978c]
- tetramer; Caenorhabditis elegans [Min 2007]
- tetramer (4 * 36000, isoenzyme 2, SDS-PAGE); Hordeum vulgare [Cerff 1979a, Cerff 1979b]
- tetramer (4 * 36854, native A4 glyceraldehyde 3-phosphate dehydrogenase, MALDI-TOF); Chlamydomonas reinhardtii [Graciet 2003]
- tetramer (4 * 37000, GAPDH III, SDS-PAGE); Spinacia oleracea [Iadarola 1983]
- tetramer (4 * 37072, recombinant A4 glyceraldehyde 3-phosphate dehydrogenase, MALDI-TOF); Chlamydomonas reinhardtii [Graciet 2003]
- tetramer (4 * 37581, calculated from sequence); Saccharolobus solfataricus [Fleming 1998]
- tetramer (4 * 37611, laser desorption mass spectrophotometry); Saccharolobus solfataricus [Fleming 1998]
- tetramer (4 * 38000, isoenzyme 2, SDS-PAGE); Spinacia oleracea, Pisum sativum, Sinapis alba [Cerff 1979a, Cerff 1979b]
- tetramer (4 * 39000, SDS-PAGE); Thermoproteus tenax [Hensel 1987]
- tetramer (4 * 39500, SDS-PAGE); Saccharolobus solfataricus [Fleming 1998]
- tetramer (4 * 41000, SDS-PAGE); Saccharolobus solfataricus [Russo 1995]
- tetramer (4 * 45000, SDS-PAGE); Methanothermus fervidus [Fabry 1987]
- tetramer (A2B2, 2 * 36000 + 2 * 39000, isoenzyme 1, SDS-PAGE); Hordeum vulgare [Cerff 1979a, Cerff 1979b]
- tetramer (A2B2, 2 * 38000 + 2 * 39000, isoenzyme 1, SDS-PAGE); Sinapis alba [Cerff 1979b]
- tetramer (A2B2, 2 * 38000 + 2 * 40000, isoenzyme I, SDS-PAGE); Spinacia oleracea [Cerff 1979a]
- tetramer (A2B2, 2 * 38000 + 2 * 42000, isoenzyme 1, SDS-PAGE); Pisum sativum [Cerff 1979a]
- tetramer (composed of very similar A and B subunits, appear to hybridize most likely forming a family of five tetramers, A4, A3B, A2B2, AB3 and B4); Pisum sativum [Anderson 2005]

Molecular weight:
- 132000 Da (GapA, estimated by gel filtration); Spinacia oleracea [Sparla 2005]
- 148000 Da (gel filtration); Sulfurisphaera tokodaii [Ito 2012]
- 148300 Da (sedimentation analysis); Saccharolobus solfataricus [Fleming 1998]
- 15000 Da (GAPDH III, gel filtration); Spinacia oleracea [Iadarola 1983]
- 150000 Da (GAPDH, gel filtration); Asterionella formosa [Mekhalfi 2014]
- 151000 Da (B(minCTE) mutant, estimated by gel filtration); Spinacia oleracea [Sparla 2005]
- 152000 Da (native A4 glyceraldehyde 3-phosphate dehydrogenase in complex with the small protein CP12, gel filtration); Chlamydomonas reinhardtii [Graciet 2003]
- 155000 Da (gel filtration); Saccharolobus solfataricus [Russo 1995]
- 155000 Da (recombinant A4 glyceraldehyde 3-phosphate dehydrogenase, gel filtration); Chlamydomonas reinhardtii [Graciet 2003]
- 189000 Da (tetrameric conformation of GAPDH-A2B2 stabilized by NADPH, estimated by gel filtration); Spinacia oleracea [Sparla 2005]
- 200000 Da (gel filtration); Methanothermus fervidus [Fabry 1987]
- 210000 Da (gel filtration); Thermoproteus tenax [Hensel 1987]
- 232000 Da (GapB mutant B(E326Q) in the presence of NADPH, estimated by gel filtration); Spinacia oleracea [Sparla 2005]
- 243000 Da (wild-type GapB, tetramer in the presence of NADPH, estimated by gel filtration); Spinacia oleracea [Sparla 2005]
- 247000 Da (GapB mutant B(S188A) in the presence of NADPH, estimated by gel filtration); Spinacia oleracea [Sparla 2005]
- 270000 Da (A(plusCTE) mutant, tetramer in the presence of NADPH, estimated by gel filtration); Spinacia oleracea [Sparla 2005]
- 278000 Da (GapB mutant B(R77A) in the presence of NADPH, estimated by gel filtration); Spinacia oleracea [Sparla 2005]
- 299000 Da (GAPDHCP12FNR complex, gel filtration); Asterionella formosa [Mekhalfi 2014]
- 300000 Da (GAPDH II, gel filtration); Spinacia oleracea [Iadarola 1983]
- 35900 Da (GapA); Corynebacterium glutamicum [Omumasaba 2005]
- 36000 Da (4 * 36000, isoenzyme 2, SDS-PAGE); Hordeum vulgare [Cerff 1979a, Cerff 1979b]
- 36000 Da (A2B2, 2 * 36000 + 2 * 39000, isoenzyme 1, SDS-PAGE); Hordeum vulgare [Cerff 1979a, Cerff 1979b]
- 36225 Da (x * 39355, subunit A, + x * 36225, subunit B, calculation from amino acid sequence); Spinacia oleracea [Ferri 1990]
- 36854 Da (4 * 36854, native A4 glyceraldehyde 3-phosphate dehydrogenase, MALDI-TOF); Chlamydomonas reinhardtii [Graciet 2003]
- 37000 Da (4 * 37000, GAPDH III, SDS-PAGE); Spinacia oleracea [Iadarola 1983]
- 37000 Da (x * 43000 + x * 37000, SDS-PAGE); Spinacia oleracea [Ferri 1987, Iadarola 1986, Ferri 1978]
- 37000 Da (x * 43000 + x * 37000, excess of the lighter subunit, GAPDH II, SDS-PAGE); Spinacia oleracea [Iadarola 1983]
- 37000 Da (x * 43000 + x * 37000, molar ratio of the subunits is 1:1, GAPDH I, SDS-PAGE); Spinacia oleracea [Iadarola 1983]
- 37072 Da (4 * 37072, recombinant A4 glyceraldehyde 3-phosphate dehydrogenase, MALDI-TOF); Chlamydomonas reinhardtii [Graciet 2003]
- 37500 Da (4 * 37500, calculated from amino acid sequence); Sulfurisphaera tokodaii [Ito 2012]
- 37581 Da (4 * 37581, calculated from sequence); Saccharolobus solfataricus [Fleming 1998]
- 37596 Da (x * 37596, calculated from sequence); Saccharolobus solfataricus [Arcari 1993]
- 37611 Da (4 * 37611, laser desorption mass spectrophotometry); Saccharolobus solfataricus [Fleming 1998]
- 38000 Da (4 * 38000, SDS-PAGE); Sulfurisphaera tokodaii [Ito 2012]
- 38000 Da (4 * 38000, isoenzyme 2, SDS-PAGE); Spinacia oleracea, Pisum sativum, Sinapis alba [Cerff 1979a, Cerff 1979b]
- 38000 Da (A2B2, 2 * 38000 + 2 * 39000, isoenzyme 1, SDS-PAGE); Sinapis alba [Cerff 1979b]
- 38000 Da (A2B2, 2 * 38000 + 2 * 40000, isoenzyme I, SDS-PAGE); Spinacia oleracea [Cerff 1979a]
- 38000 Da (A2B2, 2 * 38000 + 2 * 42000, isoenzyme 1, SDS-PAGE); Pisum sativum [Cerff 1979a]
- 38000 Da (SDS-PAGE); Saccharolobus solfataricus [Kouril 2013]
- 38000 Da (SDS-PAGE and immunoblot); Onchocerca volvulus [Erttmann 2005]
- 38000 Da (calculated); Onchocerca volvulus [Erttmann 2005]
- 39000 Da (4 * 39000, SDS-PAGE); Thermoproteus tenax [Hensel 1987]
- 39000 Da (A2B2, 2 * 36000 + 2 * 39000, isoenzyme 1, SDS-PAGE); Hordeum vulgare [Cerff 1979a, Cerff 1979b]
- 39000 Da (A2B2, 2 * 38000 + 2 * 39000, isoenzyme 1, SDS-PAGE); Sinapis alba [Cerff 1979b]
- 39000 Da (x * 39000, SDS-PAGE); Thermoproteus tenax [Hensel 1987]
- 39355 Da (x * 39355, subunit A, + x * 36225, subunit B, calculation from amino acid sequence); Spinacia oleracea [Ferri 1990]
- 39500 Da (4 * 39500, SDS-PAGE); Saccharolobus solfataricus [Fleming 1998]
- 39500 Da (x * 39500, SDS-PAGE); Saccharolobus solfataricus [Jones 1995]
- 40000 Da (A2B2, 2 * 38000 + 2 * 40000, isoenzyme I, SDS-PAGE); Spinacia oleracea [Cerff 1979a]
- 40000 Da (x * 40000, SDS-PAGE); Kluyveromyces lactis [Verho 2002]
- 41000 Da (4 * 41000, SDS-PAGE); Saccharolobus solfataricus [Russo 1995]
- 42000 Da (1 * 42000, SDS-PAGE); Sinapis alba [Cerff 1978c]
- 42000 Da (A2B2, 2 * 38000 + 2 * 42000, isoenzyme 1, SDS-PAGE); Pisum sativum [Cerff 1979a]
- 43000 Da (x * 43000 + x * 37000, SDS-PAGE); Spinacia oleracea [Ferri 1987, Iadarola 1986, Ferri 1978]
- 43000 Da (x * 43000 + x * 37000, excess of the lighter subunit, GAPDH II, SDS-PAGE); Spinacia oleracea [Iadarola 1983]
- 43000 Da (x * 43000 + x * 37000, molar ratio of the subunits is 1:1, GAPDH I, SDS-PAGE); Spinacia oleracea [Iadarola 1983]
- 45000 Da (4 * 45000, SDS-PAGE); Methanothermus fervidus [Fabry 1987]
- 491000 Da (wild-type GapB in the presence of NADH, compatible with octameric structure, estimated by gel filtration); Spinacia oleracea [Sparla 2005]
- 51200 Da (GapB); Corynebacterium glutamicum [Omumasaba 2005]
- 520000 Da (GapB mutant B(E326Q) in the presence of NADH, compatible with octameric structure, estimated by gel filtration); Spinacia oleracea [Sparla 2005]
- 520000 Da (GapB mutant B(R77A) in the presence of NADH, compatible with octameric structure, estimated by gel filtration); Spinacia oleracea [Sparla 2005]
- 553000 Da (GapB mutant B(S188A) in the presence of NADH, compatible with octameric structure, estimated by gel filtration); Spinacia oleracea [Sparla 2005]
- 600000 Da (GAPDH I, gel filtration); Spinacia oleracea [Iadarola 1983]
- 600000 Da (equilibrium sedimentation); Spinacia oleracea [Yonuschot 1970]
- 760000 Da (oligomer of GAPDH in the presence of NADH, suggesting A8B8 stoichiometry, estimated by gel filtration); Spinacia oleracea [Sparla 2005]
- 820000 Da (gel filtration); Phaseolus vulgaris [Wara-Aswapati 1980]

References:
[Fabry 1987] Fabry, S.; Hensel, R. Purification and characterization of D-glyceraldehyde-3-phosphate dehydrogenase from the thermophilic archaebacterium Methanothermus fervidus (1987), Eur. J. Biochem., 165, 147-155.
[Biro 1990] Biro, J.; Fabry, S.; Dietmaier, W.; Bogedain, C.; Hensel, R. Engineering thermostability in archaebacterial glyceraldehyde-3-phosphate dehydrogenase. Hints for the important role of interdomain contacts in stabilizing protein conformation (1990), FEBS Lett., 275, 130-134.
[Wolosiuk 1990] Wolosiuk, R.A.; Stein, M. Modulation of spinach chloroplast NADP-glyceraldehyde-3-phosphate dehydrogenase by chaotropic anions (1990), Arch. Biochem. Biophys., 279, 70-77.
[Ferri 1990] Ferri, G.; Stoppini, M.; Meloni, M.L.; Zapponi, M.C.; Iadarola, P. Chloroplast glyceraldehyde-3-phosphate dehydrogenase (NADP): amino acid sequence of the subunits from isoenzyme I and structural relationship with isoenzyme II (1990), Biochim. Biophys. Acta, 1041, 36-42.
[Levy 1989] Levy, L.M.; Betts, G.F Stereospecificity of C4 nicotinamide hydrogen transfer of the NADP-dependent glyceraldehyde-3-phosphate dehydrogenase (1989), Biochim. Biophys. Acta, 997, 331-333.
[Gowri 1989] Gowri, G.; Campbell, W.H. cDNA clones for corn leaf NADH:nitrate reductase and chloroplast NAD(P)+:glyceraldehyde-3-phosphate dehydrogenase (1989), Plant Physiol., 90, 792-798.
[Hensel 1987] Hensel, R.; Laumann, S.; Lang, J.; Heumann, H.; Lottspeich, F. Characterization of two D-glyceraldehyde-3-phosphate dehydrogenases from the extremely thermophilic archaebacterium Thermoproteus tenax (1987), Eur. J. Biochem., 170, 325-333.
[Ferri 1987] Ferri, G.; Stoppini, M.; Iadarola, P.; Zapponi, M.C.; Galliano, M.; Minchiotti, L. Structural characterization of the subunit of spinach chloroplast glyceraldehyde-3-phosphate dehydrogenase (NADP) (1987), Biochim. Biophys. Acta, 915, 149-156.
[Croxdale 1987] Croxdale, J.G.; Pappas, T. Activity of glyceraldehyde-3-phosphate dehydrogenase-NADP in developing leaves of light-grown Dianthus chinensis (1987), Plant Physiol., 84, 1427-1430.
[Russo 1995] Russo, A.D.; Rullo, R.; Masullo, M.; Ianniciello, G.; Arcari, P.; Bocchini, V. Glyceraldehyde 3-phosphate dehydrogenase in the hyperthermophilic archaeon Sulfolobus solfataricus: characterization and significance in glucose metabolism (1995), Biochem. Mol. Biol. Int., 36, 123-135.
[Iadarola 1986] Iadarola, P.; Bonferoni, C.; Ferri, G.; Stoppini, M.; Zapponi, M.C. Reversed-phase high-performance liquid chromatographic separation and partial structural characterization of chloroplast glyceraldehyde-3-phosphate dehydrogenase (1986), J. Chromatogr., 359, 423-432.
[Wolosiuk 1986] Wolosiuk, R.A.; Hertig, C.M.; Busconi, L. Activation of spinach chloroplast NADP-linked glyceraldehyde-3-phosphate dehydrogenase by concerted hysteresis (1986), Arch. Biochem. Biophys., 246, 1-8.
[Ripamonti 2001] Ripamonti, F.S.; Sabatino, P.; Zanotti, G.; Scagliarini, S.; Sparla, F.; Trost, P. Crystal structure of the non-regulatory A(4) isoform of spinach chloroplast glyceraldehyde-3-phosphate dehydrogenase complexed with NADP+ (2001), J. Mol. Biol., 314, 527-542.
[Maciozek 1987] Maciozek, J.; Anderson, L.E. Changing kinetic properties of the two-enzyme phosphoglycerate kinase/NADP-linked glyceraldehyde-3-phosphate dehydrogenase couple from pea chloroplast during photosynthetic induction (1987), Biochim. Biophys. Acta, 892, 185-190.
[Wolosiuk 1985] Wolosiuk, R.A.; Corley, E.; Crawford, N.A.; Buchanan, B.B. Dual effects of organic solvents on chloroplast phosphoribulokinase (1985), FEBS Lett., 189, 212-216.
[Ravid 1983] Ravid, K.; Lavie, L.; Gershon, D. The presence of NADPH-glyceraldehyde 3-phosphate oxidoreductase in macrophages (1983), FEBS Lett., 162, 107-111.
[Iadarola 1983] Iadarola, P.; Zapponi, M.C.; Ferri, G. Molecular forms of chloroplast glyceraldehyde-3-P-dehydrogenase (1983), Experientia, 39, 50-52.
[Zapponi 1983] Zapponi, M.C.; Berni, R.; Iadarola, P.; Ferri, G. Spinach chloroplast glyceraldehyde-3-phosphate dehydrogenase (NADP). Formation of complexes with coenzymes and substrates (1983), Biochim. Biophys. Acta, 744, 260-264.
[Mve Akamba 1981] Mve Akamba, L.; Anderson, L.E. Light modulation of glyceraldehyde-3-phosphate dehydrogenase and glucose-6-phosphate dehydrogenase by photosynthetic electron flow in pea chloroplasts (1981), Plant Physiol., 67, 197-200.
[Wara-Aswapati 1980] Wara-Aswapati, O.; Kemble, R.J.; Bradbeer, J.W. Activation of glyceraldehyde-phosphate dehydrogenase (NADP) and phosphoribulokinase in Phaseolus vulgaris leaf extracts involves the dissociation of oligomers (1980), Plant Physiol., 66, 34-39.
[Cerff 1979a] Cerff, R. Quaternary structure of higher plant glyceraldehyde-3-phosphate dehydrogenases (1979), Eur. J. Biochem., 94, 243-247.
[Cerff 1979b] Cerff, R.; Chambers, S.E. Subunit structure of higher plant glyceraldehyde-3-phosphate dehydrogenases (EC 1.2.1.12 and EC 1.2.1.13) (1979), J. Biol. Chem., 254, 6094-6098.
[Cerff 1978a] Cerff, R.; Chambers, S.E. Glyceraldehyde-3-phosphate dehydrogenase (NADP) from Sinapis alba L. Isolation and electrophoretic characterization of isoenzymes (1978), Hoppe-Seyler's Z. Physiol. Chem., 359, 769-772.
[Huber 1978] Huber, S.C. Substrates and inorganic phosphate control: the light activation of NADP-glyceraldehyde-3-phosphate dehydrogenase and phosphoribulokinase in barley (Hordeum vulgare) chloroplasts (1978), FEBS Lett., 92, 12-16.
[Wolosiuk 1978] Wolosiuk, R.A.; Buchanan, B.B. Activation of chloroplast NADP-linked glyceraldehyde-3-phosphate dehydrogenase by ferredoxin/thioredoxin system (1978), Plant Physiol., 61, 669-671.
[Ferri 1978] Ferri, G.; Comerio, G.; Iadarola, P.; Zapponi, M.C.; Speranza, M.L. Subunit structure and activity of glyceraldehyde-3-phosphate dehydrogenase from spinach chloroplasts (1978), Biochim. Biophys. Acta, 522, 19-31.
[Ziegler 1976] Ziegler, I.; Marewa, A.; Schoepe, E. Action of sulphite on the substrate kinetics of chloroplastic NADP-dependent glyceraldehyde-3-phosphate dehydrogenase (1976), Phytochemistry, 15, 1627-1632.
[Yonuschot 1970] Yonuschot, G.R.; Ortwerth, B.J.; Koeppe, O.J. Purification and properties of a nicotinamide adenine dinucleotide phosphate-requiring glyceraldehyde 3-phosphate dehydrogenase from spinach leaves (1970), J. Biol. Chem., 245, 4193-4198.
[Cerff 1978c] Cerff, R. Glyceraldehyde-3-phosphate dehydrogenase (NADP) from Sinapis alba L. (1978), Plant Physiol., 61, 369-372.
[Buchanan 1978] Buchanan, B.B.; Crawford, N.A.; Wolosiuk, R.A. Ferredoxin/thioredoxin system functions with effectors in activation of NADP-glyceraldehyde 3-phosphate dehydrogenase of barley seedlings (1978), Plant Sci. Lett., 12, 257-264.
[Trost 1993] Trost, P.; Scagliarini, S.; Valenti, V.; Pupillo, P. Activation of spinach chloroplast glyceraldehyde 3-phosphate dehydrogenase: effect of glycerate 1,3-bisphosphate (1993), Planta, 190, 320-326.
[Scagliarini 1993] Scagliarini, S.; Trost, P.; Pupillo, P.; Valenti, V. Light activation and molecular-mass changes of NAD(P)-glyceraldehyde 3-phosphate dehydrogenase of spinach and maize leaves (1993), Planta, 190, 313-319.
[Baalmann 1995] Baalmann, E.; Backhausen, J.E.; Rak, C.; Vetter, S.; Scheibe, R. Reductive modification and nonreductive activation of purified spinach chloroplast NADP-dependent glyceraldehyde-3-phosphate dehydrogenase (1995), Arch. Biochem. Biophys., 324, 201-208.
[Wolosiuk 1976] Wolosiuk, R.A.; Buchanan, B.B. Studies on the regulation of chloroplast NADP-linked glyceraldehyde-3-phosphate dehydrogenase (1976), J. Biol. Chem., 251, 6456-6461.
[Gibbs 1955] Gibbs, M. TPN triosephosphate dehydrogenase from plant tissue (1955), Methods Enzymol., 1, 411-415.
[Arutyunov 2003] Arutyunov, D.Y.; Muronetz, V.I. The activation of glycolysis performed by the non-phosphorylating glyceraldehyde-3-phosphate dehydrogenase in the model system (2003), Biochem. Biophys. Res. Commun., 300, 149-154.
[Verho 2002] Verho, R.; Richard, P.; Jonson, P.H.; Sundqvist, L.; Londesborough, J.; Penttila, M. Identification of the first fungal NADP-GAPDH from Kluyveromyces lactis (2002), Biochemistry, 41, 13833-13838.
[Graciet 2003] Graciet, E.; Lebreton, S.; Camadro, J.M.; Gontero, B. Characterization of native and recombinant A4 glyceraldehyde 3-phosphate dehydrogenase. Kinetic evidence for confromation changes upon association with the small protein CP12 (2003), Eur. J. Biochem., 270, 129-136.
[Graciet 2004] Graciet, E.; Mulliert, G.; Lebreton, S.; Gontero, B. Involvement of two positively charged residues of Chlamydomonas reinhardtii glyceraldehyde-3-phosphate dehydrogenase in the assembly process of a bi-enzyme complex involved in CO2 assimilation (2004), Eur. J. Biochem., 271, 4737-4744.
[Sparla 2002] Sparla, F.; Pupillo, P.; Trost, P. The C-terminal extension of glyceraldehyde-3-phosphate dehydrogenase subunit B acts as an autoinhibitory domain regulated by thioredoxins and nicotinamide adenine dinucleotide (2002), J. Biol. Chem., 277, 44946-44952.
[Marri 2005] Marri, L.; Sparla, F.; Pupillo, P.; Trost, P. Co-ordinated gene expression of photosynthetic glyceraldehyde-3-phosphate dehydrogenase, phosphoribulokinase, and CP12 in Arabidopsis thaliana (2005), J. Exp. Bot., 56, 73-80.
[Sparla 2004] Sparla, F.; Fermani, S.; Falini, G.; Zaffagnini, M.; Ripamonti, A.; Sabatino, P.; Pupillo, P.; Trost, P. Coenzyme site-directed mutants of photosynthetic A4-GAPDH show selectively reduced NADPH-dependent catalysis, similar to regulatory AB-GAPDH inhibited by oxidized thioredoxin (2004), J. Mol. Biol., 340, 1025-1037.
[Anderson 2005] Anderson, L.E.; Gatla, N.; Carol, A.A. Enzyme co-localization in pea leaf chloroplasts: glyceraldehyde-3-P dehydrogenase, triose-P isomerase, aldolase and sedoheptulose bisphosphatase (2005), Photosynth. Res., 83, 317-328.
[Camara-Artigas 2006] Camara-Artigas, A.; Hirasawa, M.; Knaff, D.B.; Wang, M.; Allen, J.P. Crystallization and structural analysis of GADPH from Spinacia oleracea in a new form (2006), Acta Crystallogr. Sect. F, 62, 1087-1092.
[Kitatani 2006a] Kitatani, T.; Nakamura, Y.; Wada, K.; Kinoshita, T.; Tamoi, M.; Shigeoka, S.; Tada, T. Structure of NADP-dependent glyceraldehyde-3-phosphate dehydrogenase from Synechococcus PCC7942 complexed with NADP (2006), Acta Crystallogr. Sect. F, 62, 315-319.
[Chernyadev 2006] Chernyadev, I.I.; Monakhova, O.F. Activity of NADP-dependent glyceraldehyde-phosphate dehydrogenase and phosphoenolpyruvate carboxylase in wheat leaves under water stress (2006), Appl. Biochem. Microbiol., 42, 312-319.
[Yamaji 2005] Yamaji, R.; Chatani, E.; Harada, N.; Sugimoto, K.; Inui, H.; Nakano, Y. Glyceraldehyde-3-phosphate dehydrogenase in the extracellular space inhibits cell spreading (2005), Biochim. Biophys. Acta, 1726, 261-271.
[Erttmann 2005] Erttmann, K.D.; Kleensang, A.; Schneider, E.; Hammerschmidt, S.; Buettner, D.W.; Gallin, M. Cloning, characterization and DNA immunization of an Onchocerca volvulus glyceraldehyde-3-phosphate dehydrogenase (Ov-GAPDH) (2005), Biochim. Biophys. Acta, 1741, 85-94.
[Lebreton 2006] Lebreton, S.; Andreescu, S.; Graciet, E.; Gontero, B. Mapping of the interaction site of CP12 with glyceraldehyde-3-phosphate dehydrogenase from Chlamydomonas reinhardtii. Functional consequences for glyceraldehyde-3-phosphate dehydrogenase (2006), FEBS J., 273, 3358-3369.
[Omumasaba 2005] Omumasaba, C.A.; Okai, N.; Inui, M.; Yukawa, H. Corynebacterium glutamicum glyceraldehyde-3-phosphate dehydrogenase isoforms with opposite, ATP-dependent regulation (2005), J. Mol. Microbiol. Biotechnol., 8, 91-103.
[Min 2007] Min, J.; Kyung Kim, Y.; Cipriani, P.G.; Kang, M.; Khersonsky, S.M.; Walsh, D.P.; Lee, J.Y.; Niessen, S.; Yates, J.R.; Gunsalus, K.; Piano, F.; Chang, Y.T. Forward chemical genetic approach identifies new role for GAPDH in insulin signaling (2007), Nat. Chem. Biol., 3, 55-59.
[Sparla 2005] Sparla, F.; Zaffagnini, M.; Wedel, N.; Scheibe, R.; Pupillo, P.; Trost, P. Regulation of photosynthetic GAPDH dissected by mutants (2005), Plant Physiol., 138, 2210-2219.
[Bae 2006] Bae, B.I.; Hara, M.R.; Cascio, M.B.; Wellington, C.L.; Hayden, M.R.; Ross, C.A.; Ha, H.C.; Li, X.J.; Snyder, S.H.; Sawa, A. Mutant huntingtin: nuclear translocation and cytotoxicity mediated by GAPDH (2006), Proc. Natl. Acad. Sci. USA, 103, 3405-3409.
[Hald 2008] Hald, S.; Nandha, B.; Gallois, P.; Johnson, G.N. Feedback regulation of photosynthetic electron transport by NADP(H) redox poise (2008), Biochim. Biophys. Acta, 1777, 433-440.
[Negi 2008] Negi, S.S.; Carol, A.A.; Pandya, S.; Braun, W.; Anderson, L.E. Co-localization of glyceraldehyde-3-phosphate dehydrogenase with ferredoxin-NADP reductase in pea leaf chloroplasts (2008), J. Struct. Biol., 161, 18-30.
[Oesterhelt 2007] Oesterhelt, C.; Klocke, S.; Holtgrefe, S.; Linke, V.; Weber, A.P.; Scheibe, R. Redox regulation of chloroplast enzymes in Galdieria sulphuraria in view of eukaryotic evolution (2007), Plant Cell Physiol., 48, 1359-1373.
[Fermani 2007] Fermani, S.; Sparla, F.; Falini, G.; Martelli, P.L.; Casadio, R.; Pupillo, P.; Ripamonti, A.; Trost, P. Molecular mechanism of thioredoxin regulation in photosynthetic A2B2-glyceraldehyde-3-phosphate dehydrogenase (2007), Proc. Natl. Acad. Sci. USA, 104, 11109-11114.
[Arcari 1993] Arcari, P.; Russo, A.; Ianniciello, G.; Gallo, M.; Bocchini, V. Nucleotide sequence and molecular evolution of the gene coding for glyceraldehyde-3-phosphate dehydrogenase in the thermoacidophilic archaebacterium Sulfolobus solfataricus (1993), Biochem. Genet., 31, 241-252.
[Jones 1995] Jones, C.E.; Fleming, T.M.; Cowan, D.A.; Littlechild, J.A.; Piper, P.W. The phosphoglycerate kinase and glyceraldehyde-3-phosphate dehydrogenase genes from the thermophilic archaeon Sulfolobus solfataricus overlap by 8-bp. Isolation, sequencing of the genes and expression in Escherichia coli (1995), Eur. J. Biochem., 233, 800-808.
[Fleming 1998] Fleming, T.M.; Jones, C.E.; Piper, P.W.; Cowan, D.A.; Isupov, M.N.; Littlechild, J.A. Characterization, crystallization and preliminary X-ray investigation of glyceraldehyde-3-phosphate dehydrogenase from the hyperthermophilic archaeon Sulfolobus solfataricus (1998), Acta Crystallogr. Sect. D, 54, 671-674.
[Erales 2011] Erales, J.; Mekhalfi, M.; Woudstra, M.; Gontero, B. Molecular mechanism of NADPH-glyceraldehyde-3-phosphate dehydrogenase regulation through the C-terminus of CP12 in Chlamydomonas reinhardtii (2011), Biochemistry, 50, 2881-2888.
[Matta 2010] Matta, S.K.; Agarwal, S.; Bhatnagar, R. Surface localized and extracellular glyceraldehyde-3-phosphate dehydrogenase of Bacillus anthracis is a plasminogen binding protein (2010), Biochim. Biophys. Acta, 1804, 2111-2120.
[Kouril 2013] Kouril, T.; Esser, D.; Kort J.; Westerhoff, H.V.; Siebers, B.; Snoep, J.L. Intermediate instability at high temperature leads to low pathway efficiency for an in vitro reconstituted system of gluconeogenesis in Sulfolobus solfataricus (2013), FEBS J., 280, 4666-4680.
[Ito 2012] Ito, F.; Chishiki, H.; Fushinobu, S.; Wakagi, T. Comparative analysis of two glyceraldehyde-3-phosphate dehydrogenases from a thermoacidophilic archaeon, Sulfolobus tokodaii (2012), FEBS Lett., 586, 3097-3103.
[Wang 2013] Wang, Y.; San, K.Y.; Bennett, G.N. Improvement of NADPH bioavailability in Escherichia coli by replacing NAD+-dependent glyceraldehyde-3-phosphate dehydrogenase GapA with NADP+-dependent GapB from Bacillus subtilis and addition of NAD kinase (2013), J. Ind. Microbiol. Biotechnol., 40, 1449-1460 .
[Mekhalfi 2014] Mekhalfi, M.; Puppo, C.; Avilan, L.; Lebrun, R.; Mansuelle, P.; Maberly, S.C.; Gontero, B. Glyceraldehyde-3-phosphate dehydrogenase is regulated by ferredoxin-NADP reductase in the diatom Asterionella formosa (2014), New Phytol., 203, 414-423 .
[Corpas 2021] Corpas, F.J.; Gonzalez-Gordo, S.; Palma, J.M. Nitric oxide and hydrogen sulfide modulate the NADPH-generating enzymatic system in higher plants (2021), J. Exp. Bot., 72, 830-847 .
[Khan 2020] Khan, A.; Wang, Z.; Xu, K.; Li, L.; He, L.; Hu, H.; Wang, G. Validation of an enzyme-driven model explaining photosynthetic rate responses to limited nitrogen in crop plants (2020), Front. Plant Sci., 11, 533341 .